# 2-amino-1-hydroxyethylphosphonate racemase
EC 5.1.2.8
Also called: 1-hydroxy-2-aminoethylphosphonate racemase; HAEP racemase; pbfF (gene name)

Reactions in KEGG:
- (1S)-(2-Amino-1-hydroxyethyl)phosphonate <=> (1R)-(2-Amino-1-hydroxyethyl)phosphonate (R13702)

Orthologs:
- 2-amino-1-hydroxyethylphosphonate racemase (pbfF, K29288)
